Hlf (MGI:MGI:96108)
GO-CAM causal activity model. Organism: Mus musculus.

Annotated activities:
- Hlf acts causally upstream of or within skeletal muscle cell differentiation [PMID 22147266]